KIF20A
Type: protein
Organism: Homo sapiens
Identifier: O95235
Protein name: Kinesin-like protein KIF20A

Curated causal relations that act on it:
PPP2R5B (Serine/threonine-protein phosphatase 2A 56 kDa regulatory subunit beta isoform) up-regulates the activity of KIF20A by dephosphorylation at Ser878 (RILRSRRsPLLKSGP).
  Evidence (PMID 27939310; Homo sapiens, HeLa cell): We identify MKlp2 as an essential protein for promoting abscission, which may regulate tethering and stabilizing of the PM to the microtubule cytoskeleton. Aurora B phosphorylation of MKlp2 S878 in the LAM is a key inhibitory signal for abscission. Conversely, B56-PP2A promotes abscission by opposing Aurora B phosphorylation of MKlp2 S878.

PLK1 (Serine/threonine-protein kinase PLK1) up-regulates the activity of KIF20A by phosphorylation.
  Evidence (PMID 12939256; Homo sapiens): MKlp2 treated with Plk1 did not form the regular microtubule bundles seen with MKlp2 only; many single microtubules were seen instead, and the bundles that were formed were loose parallel arrays rather than the dense bundles seen with untreated MKlp2. We propose that phosphorylation of MKlp2 by Plk1 is necessary for the spatial restriction of Plk1 to the central spindle during anaphase and telophase, and the complex of these two proteins is required for cytokinesis.

AURKB (Aurora kinase B) down-regulates the activity of KIF20A by phosphorylation at Ser878 (RILRSRRsPLLKSGP).
  Evidence (PMID 27939310; Homo sapiens, HeLa cell): We identify MKlp2 as an essential protein for promoting abscission, which may regulate tethering and stabilizing of the PM to the microtubule cytoskeleton. Aurora B phosphorylation of MKlp2 S878 in the LAM is a key inhibitory signal for abscission. Conversely, B56-PP2A promotes abscission by opposing Aurora B phosphorylation of MKlp2 S878.

NEK6 (Serine/threonine-protein kinase Nek6) down-regulates the activity of KIF20A by phosphorylation at Ser244 (LSTSLKRsVYIESRI).
  Evidence (PMID 28630147; Homo sapiens, HeLa cell; done): We show that Nek9, Nek6, and the kinesin Mklp2 form a signaling module, which is required for Mklp2 to localize to the central spindle in anaphase. Nek6 also phosphorylates Mklp2 at Ser244, inhibiting its bundling activity until anaphase onset.